One subsystem of iBWG_1329, a genome-scale metabolic model of Escherichia coli BW2952: 15 reactions and 14 genes.

- Glycine betaine [periplasm] + H+ [periplasm] <=> Glycine betaine [cytosol] + H+ [cytosol]. Glycine betaine transport via proton symport (periplasm), encoded by BWG_RS21175.
- H+ [periplasm] + Hexadecanoate (n-C16:0) [periplasm] => H+ [cytosol] + Hexadecanoate (n-C16:0) [cytosol]. Hexadecanoate transport via proton symport, encoded by BWG_RS11665.
- H+ [periplasm] + Myo-Inositol [periplasm] => H+ [cytosol] + Myo-Inositol [cytosol]. Myo-inositol transport, no gene assigned.
- H+ [extracellular space] + Myo-Inositol [extracellular space] <=> H+ [cytosol] + Myo-Inositol [cytosol]. Inositol transport in via proton symport, no gene assigned.
- Tricarballylate [extracellular space] => Tricarballylate [periplasm]. Tricarballylate transport into periplasm, no gene assigned.
- H+ [periplasm] + Octadecenoate (n-C18:1) [periplasm] => H+ [cytosol] + Octadecenoate (n-C18:1) [cytosol]. Octadecenoate transport via proton symport, encoded by BWG_RS11675.
- Dodecanoate (n-C12:0) [periplasm] + H+ [periplasm] => Dodecanoate (n-C12:0) [cytosol] + H+ [cytosol]. Dodecanoate transport via proton symport, encoded by BWG_RS11680.
- L-Leucine [periplasm] + Sodium [periplasm] <=> L-Leucine [cytosol] + Sodium [cytosol]. L-leucine transport in via sodium symport, encoded by BWG_RS01605.
- N Ribosylnicotinamide [periplasm] => N Ribosylnicotinamide [cytosol]. Nicotinamide riboside transport, encoded by BWG_RS03430.
- H+ [periplasm] + Octadecanoate (n-C18:0) [periplasm] => H+ [cytosol] + Octadecanoate (n-C18:0) [cytosol]. Octadecanoate transport via proton symport, encoded by BWG_RS11675.
- H+ [periplasm] + Tetradecanoate (n-C14:0) [periplasm] => H+ [cytosol] + Tetradecanoate (n-C14:0) [cytosol]. Tetradecanoate transport via proton symport, encoded by BWG_RS11680.
- Chitobiose [periplasm] + Phosphoenolpyruvate [cytosol] => Chitobiose-6-phosphate [cytosol] + Pyruvate [cytosol]. Chitobiose transport via PTS, encoded by BWG_RS08540 and BWG_RS08550 and BWG_RS08545 and BWG_RS12040 and BWG_RS12045. Closed in the default model.
- L-gulonate [extracellular space] <=> L-gulonate [periplasm]. L-gulonate transport, encoded by BWG_RS01230 or BWG_RS06685 or BWG_RS10995.
- 4-Hydroxy-L-threonine [extracellular space] <=> 4-Hydroxy-L-threonine [periplasm]. 4-hydroxy-L-threonine transport, encoded by BWG_RS01230 or BWG_RS06685 or BWG_RS10995.
- 1-deoxy-D-xylulose [extracellular space] <=> 1-deoxy-D-xylulose [periplasm]. 1-deoxy-d-xyluose transport, encoded by BWG_RS01230 or BWG_RS06685 or BWG_RS10995.

Subsystem: Transport